Pathway: biotin biosynthesis
Organism: Vibrio campbellii (strain ATCC BAA-1116)

Class: Cofactor biosynthesis

Member: 8-amino-7-oxononanoate synthase, gene bioF (VIBHAR_01808), UniProt A7MX30, EC 2.3.1.47
  6-carboxyhexanoyl-[ACP] + L-alanine + H(+) = (8S)-8-amino-7-oxononanoate + holo-[ACP] + CO2 [RHEA:42288]
  Cofactors: pyridoxal 5'-phosphate
  Evidence for the pathway: by sequence model
Member: Pimeloyl-[acyl-carrier protein] methyl ester esterase, gene bioH (VIBHAR_00616), UniProt A7MST3, EC 3.1.1.85
  6-carboxyhexanoyl-[ACP] methyl ester + H2O = 6-carboxyhexanoyl-[ACP] + methanol + H(+) [RHEA:42700]
  Location: Cytoplasm
  Function: The physiological role of BioH is to remove the methyl group introduced by BioC when the pimeloyl moiety is complete. It allows to synthesize pimeloyl-ACP via the fatty acid synthetic pathway through the hydrolysis of the ester bonds of pimeloyl-ACP esters.
  Evidence for the pathway: by sequence model

Sub-pathway: biotin from 7,8-diaminononanoate
Step 1 of 2: ATP-dependent dethiobiotin synthetase BioD, gene bioD (VIBHAR_01810), UniProt A7MX33, EC 6.3.3.3
  (7R,8S)-7,8-diammoniononanoate + CO2 + ATP = (4R,5S)-dethiobiotin + ADP + phosphate + 3 H(+) [RHEA:15805]
  Cofactors: Mg(2+)
  Location: Cytoplasm
  Evidence for the pathway: by sequence model
Step 2 of 2: Biotin synthase, gene bioB (VIBHAR_01807), UniProt A7MX36, EC 2.8.1.6
  (4R,5S)-dethiobiotin + (sulfur carrier)-SH + 2 reduced [2Fe-2S]-[ferredoxin] + 2 S-adenosyl-L-methionine = (sulfur carrier)-H + biotin + 2 5'-deoxyadenosine + 2 L-methionine + 2 oxidized [2Fe-2S]-[ferredoxin] [RHEA:22060]
  Cofactors: [4Fe-4S] cluster, [2Fe-2S] cluster
  Function: Catalyzes the conversion of dethiobiotin (DTB) to biotin by the insertion of a sulfur atom into dethiobiotin via a radical-based mechanism.
  Evidence for the pathway: by sequence model
